Ligand: I7HJR1
Organism: Mus musculus

Receptors in cell-cell communication lists:
A2APM2: listed by OmniPath ligrecextra
Itgb1 (Integrin beta-1): listed by OmniPath ligrecextra; PMID 32196115
Mag (Myelin-associated glycoprotein): listed by OmniPath ligrecextra; PMID 2446864
Sdc1 (Syndecan-1): listed by OmniPath ligrecextra
Sdc4 (Syndecan-4): listed by OmniPath ligrecextra